Organism: Haloarcula japonica (strain ATCC 49778 / DSM 6131 / JCM 7785 / NBRC 101032 / NCIMB 13157 / TR-1)

Member: Carotenoid 3,4-desaturase, gene crtD, UniProt A0A0A1GKA2, EC 1.3.99.37
  dihydroisopentenyldehydrorhodopin + A = isopentenyldehydrorhodopin + AH2 [RHEA:46968] PMID:25712483
  dihydrobisanhydrobacterioruberin + A = bisanhydrobacterioruberin + AH2 [RHEA:46972] PMID:25712483
  Function: Involved in the biosynthesis of the acyclic C50 carotenoid bacterioruberin (BR). CrtD is involved in the desaturation reactions that form double bonds at C-3,4 of dihydroisopentenyldehydrorhodopin (DH-IDR) and C-3',4' of dihydrobisanhydrobacterioruberin (DH-BABR) to yield isopentenyld ehydrorhodopin (IDR) and bisanhydrobacterioruberin (BABR), respectively.
  Evidence for the pathway: curator inference (PMID:25712483)
Member: Bisanhydrobacterioruberin hydratase, gene cruF, UniProt A0A0A1GNF2, EC 4.2.1.161
  bacterioruberin = bisanhydrobacterioruberin + 2 H2O [RHEA:38375] PMID:25712483
  Location: Membrane; Multi-pass membrane protein
  Function: Involved in the biosynthesis of the acyclic C50 carotenoid bacterioruberin (BR). Catalyzes the reaction that introduces hydroxyl groups to C3'' and C3''' of bisanhydrobacterioruberin (BABR) to generate BR.
  Evidence for the pathway: curator inference (PMID:25712483)
Member: Lycopene elongase/hydratase, gene lyeJ, UniProt M0L7V9, EC 2.5.1.150
  all-trans-lycopene + dimethylallyl diphosphate + H2O = dihydroisopentenyldehydrorhodopin + diphosphate [RHEA:58188] PMID:25712483
  isopentenyldehydrorhodopin + dimethylallyl diphosphate + H2O = dihydrobisanhydrobacterioruberin + diphosphate [RHEA:58192] PMID:25712483
  Location: Cell membrane; Multi-pass membrane protein
  Evidence for the pathway: experimental (PMID:25712483)

Pathway: Carotenoid biosynthesis in Haloarcula japonica (strain ATCC 49778 / DSM 6131 / JCM 7785 / NBRC 101032 / NCIMB 13157 / TR-1).
